Zur regulon
Caulobacter crescentus CB15, RegPrecise 3

Biological process: Zinc homeostasis
Effector: Zinc ion, (Zn2+)
Regulator family: FUR
Regulator locus tag: CC0357
Regulog: Zur - Caulobacterales
Regulator type: Transcription factor
Regulation mode: repressor
Size: 10 genes in 6 operons
Method: comparative genomics reconstruction; positions are relative to the first gene's start codon

Regulated operons:
- zrpW-yciC. Site: GGAATGTTACTTTATAACACGCT at -35 (score 6.3). Genes: zrpW (CC0320): Conserved hypothetical protein CC0320; yciC (CC0321): Putative zinc chaperone, COG0523 family.
- znuK. Site: GTGATGTTATATCATAACAATTG at -97 (score 5.9). Genes: znuK (CC1517): Zinc-regulated TonB-dependent outer membrane transporter.
- znuL. Site: GATACGTTATTTCATAACAGTCT at -66 (score 6.3). Genes: znuL (CC0214): Zinc-regulated TonB-dependent outer membrane transporter.
- znuG-znuH-znuI. Site: CAATTGTTATGATATAACATCAC at -73 (score 4.3). Genes: znuG (CC1518): Zinc-regulated ABC transporter, ATP-binding protein; znuH (CC1519): Zinc-regulated ABC transporter, permease component; znuI (CC1520): Zinc-regulated ABC transporter, permease component.
- znuM. Site: CCCCTGTTACAGAATAACAGGGG at -35 (score 4.1). Genes: znuM (CC0663): Zinc-regulated TonB-dependent outer membrane transporter.
- rplU-rpmA. Site: AGCGTGTTATAAAGTAACATTCC at -191 (score 5.8). Genes: rplU (CC0319): 50S ribosomal protein L21; rpmA (CC0318): 50S ribosomal protein L27.
